Dynein light chain 1, cytoplasmic (gene DYNLL1, UniProt P63167, HMDBP10685, locus 12q24.23); also called 8 kDa dynein light chain, DLC8, Dynein light chain LC8-type 1, PIN, Protein inhibitor of neuronal nitric oxide synthase

Organism: Homo sapiens
Type: enzyme
Location: Nucleus; Cytoplasm; Mitochondrion
General function: Involved in microtubule-based process
Specific function: Regulates apoptotic activities of BCL2L11 by sequestering it to microtubules. Upon apoptotic stimuli the BCL2L11-DYNLL1 complex dissociates from cytoplasmic dynein and translocates to mitochondria and sequesters BCL2 thus neutralizing its antiapoptotic activity
Domains: Dynein_light (PF01221)

Associated metabolites:
Nitric oxide

Gene Ontology:
Component: protein complex; macromolecular complex; microtubule associated complex
Process: microtubule-based process; cellular process

References:
PMID 19608861, PMID 19534553, PMID 15891768, PMID 16684779, PMID 8628263, PMID 10198631, PMID 15193260, PMID 14607843, PMID 18084006, PMID 18650427, PMID 10426949